Reaction: S-adenosyl-L-methionine S-methyl-5'-thioadenosine-lyase (cyclizing; L-homoserine lactone-forming)
KEGG reaction R13107

Equation:
S-Adenosyl-L-methionine <=> L-Homoserine lactone + 5'-Methylthioadenosine

Compounds:
- S-Adenosyl-L-methionine (C00019, C15H22N6O5S)
- 5'-Methylthioadenosine (C00170, C11H15N5O3S)
- L-Homoserine lactone (C19777, C4H7NO2)

Substrate-product pairs:
- S-Adenosyl-L-methionine / 5'-Methylthioadenosine (RC00021)

Enzymes:
- S-adenosyl-L-methionine lyase (EC 4.4.1.42)
